Slc4a4 (MGI:MGI:1927555)
GO-CAM causal activity model. Organism: Mus musculus.

Annotated activities:
- Slc4a4 acts causally upstream of or within sodium ion transport [direct assay: PMID 9651366]
- Slc4a4 acts causally upstream of or within bicarbonate transport (occurs in pancreas; occurs in pancreatic ductal cell) [genetic interaction: PMID 19033647]
- Slc4a4 acts causally upstream of or within regulation of pH [author statement supported by traceable reference: PMID 9651366]
- Slc4a4 acts causally upstream of or within bicarbonate transport [sequence similarity: PMID 9651366]
- Slc4a4 has protein binding; input Ahcyl1; occurs in cerebellum [physical interaction: PMID 16769890]
- Slc4a4 has sodium:bicarbonate symporter activity [sequence similarity: PMID 9651366]
Other statements:
- Slc4a4 (located in plasma membrane) [author statement supported by traceable reference: PMID 9651366]